1,2-dihexadecanoyl-sn-glycero-3-phosphocholine + a 2-acyl-sn-glycero-3-phosphocholine = a 1-hexadecanoyl-2-acyl-sn-glycero-3-phosphocholine + 2-hexadecanoyl-sn-glycero-3-phosphocholine
Rhea reaction RHEA:41364

Left side:
- 1,2-dihexadecanoyl-sn-glycero-3-phosphocholine: CHEBI:72999; formula C40H80NO8P, charge 0; SMILES CCCCCCCCCCCCCCCC(=O)OC[C@H](COP(=O)([O-])OCC[N+](C)(C)C)OC(=O)CCCCCCCCCCCCCCC
- a 2-acyl-sn-glycero-3-phosphocholine [2-acyl-sn-glycero-3-phosphocholine]: CHEBI:57875; formula C9H19NO7PR, charge 0; SMILES [1*]C(=O)O[C@H](CO)COP(=O)([O-])OCC[N+](C)(C)C
Right side:
- a 1-hexadecanoyl-2-acyl-sn-glycero-3-phosphocholine [1-palmitoyl-2-acyl-sn-glycero-3-phosphocholine]: CHEBI:77369; formula C25H49NO8PR, charge 0; SMILES *C(=O)O[C@H](COC(=O)CCCCCCCCCCCCCCC)COP(=O)([O-])OCC[N+](C)(C)C
- 2-hexadecanoyl-sn-glycero-3-phosphocholine [2-palmitoyl-sn-glycero-3-phosphocholine]: CHEBI:76078; formula C24H50NO7P, charge 0; SMILES CCCCCCCCCCCCCCCC(=O)O[C@H](CO)COP(=O)([O-])OCC[N+](C)(C)C
Reaction SMILES (left to right): CCCCCCCCCCCCCCCC(=O)OC[C@H](COP(=O)([O-])OCC[N+](C)(C)C)OC(=O)CCCCCCCCCCCCCCC.[1*]C(=O)O[C@H](CO)COP(=O)([O-])OCC[N+](C)(C)C>>*C(=O)O[C@H](COC(=O)CCCCCCCCCCCCCCC)COP(=O)([O-])OCC[N+](C)(C)C.CCCCCCCCCCCCCCCC(=O)O[C@H](CO)COP(=O)([O-])OCC[N+](C)(C)C
Status: approved, chemically balanced.

Enzymes curated in Swiss-Prot (4 proteins, 4 organisms):
- Homo sapiens (Human): PLAAT1, Phospholipase A and acyltransferase 1 (Q9HDD0; physiological direction left-to-right; experimental; PMID:21880860)
- Danio rerio (Zebrafish) (Brachydanio rerio): plaat1, Phospholipase A and acyltransferase 1 (A0A0R4IY06; physiological direction left-to-right; by similarity)
- Mus musculus (Mouse): Plaat1, Phospholipase A and acyltransferase 1 (Q9QZU4; physiological direction left-to-right; by similarity)
- Rattus norvegicus (Rat): Plaat1, Phospholipase A and acyltransferase 1 (D2KX21; physiological direction left-to-right; by similarity)

Literature: PMID:21880860
